43S complex (43S complex [cytosol])
Signalling relations curated in SPIKE. Organism: Homo sapiens.
Generated from Reactome _43S_complex__cytosol_1

Complex with members: EIF1AX, eIF2 subunit complex, 40S ribosomal complex, eIF3 subunits complex